Streptozocin (part 21 of 25)
Rattus norvegicus, Comparative Toxicogenomics Database, MeSH D013311

- Streptozocin results in increased negative regulation of succinate dehydrogenase activity, in Corpus Striatum, Mitochondria (PMID 24752916)
- Streptozocin results in increased negative regulation of succinate dehydrogenase activity, in Hippocampus, Mitochondria (PMID 24752916)
- 3,3',4,5'-tetrahydroxystilbene inhibits the reaction [Streptozocin results in increased negative regulation of superoxide dismutase activity], in Serum (PMID 31323227)
- 3,3',4,5'-tetrahydroxystilbene inhibits the reaction [Streptozocin results in increased negative regulation of superoxide dismutase activity], in Heart (PMID 31323227)
- corilagin inhibits the reaction [Streptozocin results in increased negative regulation of superoxide dismutase activity], in Kidney (PMID 30582900)
- corilagin inhibits the reaction [Streptozocin results in increased negative regulation of superoxide dismutase activity], in Liver (PMID 30582900)
- dapagliflozin inhibits the reaction [[Streptozocin co-treated with Fructose] results in increased negative regulation of superoxide dismutase activity], in Kidney (PMID 30551545)
- Ethanol inhibits the reaction [Streptozocin affects negative regulation of superoxide dismutase activity] (PMID 23500772)
- [Fructose co-treated with Streptozocin] results in increased negative regulation of superoxide dismutase activity, in Testis (PMID 33823243)
- Glyburide inhibits the reaction [Streptozocin results in increased negative regulation of superoxide dismutase activity], in Kidney (PMID 30582900)
- Glyburide inhibits the reaction [Streptozocin results in increased negative regulation of superoxide dismutase activity], in Liver (PMID 30582900)
- Metformin inhibits the reaction [[Fructose co-treated with Streptozocin] results in increased negative regulation of superoxide dismutase activity], in Testis (PMID 33823243)
- Phosphocreatine inhibits the reaction [Streptozocin results in increased negative regulation of superoxide dismutase activity], in Pancreas (PMID 34455488)
- Plant Extracts inhibits the reaction [Streptozocin results in increased negative regulation of superoxide dismutase activity], in Hippocampus (PMID 25037167)
- Resveratrol inhibits the reaction [Streptozocin affects negative regulation of superoxide dismutase activity], in Penis (PMID 23792339)
- Streptozocin affects negative regulation of superoxide dismutase activity (PMID 23500772)
- Streptozocin affects negative regulation of superoxide dismutase activity, in Penis (PMID 23792339)
- [Streptozocin co-treated with Fructose] results in increased negative regulation of superoxide dismutase activity, in Kidney (PMID 30551545)
- Streptozocin promotes the reaction [[Oxygen deficiency co-treated with Blood Glucose deficiency] results in increased negative regulation of superoxide dismutase activity], in Myocytes, Cardiac (PMID 30611788)
- Streptozocin results in increased negative regulation of superoxide dismutase activity, in Hippocampus (PMID 25037167)
- Streptozocin results in increased negative regulation of superoxide dismutase activity, in Kidney (PMID 30582900)
- Streptozocin results in increased negative regulation of superoxide dismutase activity, in Liver (PMID 30582900)
- Streptozocin results in increased negative regulation of superoxide dismutase activity, in Serum (PMID 31323227)
- Streptozocin results in increased negative regulation of superoxide dismutase activity, in Heart (PMID 31323227)
- Streptozocin results in increased negative regulation of superoxide dismutase activity, in Pancreas (PMID 34455488)
- Streptozocin results in increased negative regulation of superoxide dismutase activity, in Myocardium (PMID 19000375)
- Triterpenes inhibits the reaction [Streptozocin results in increased negative regulation of superoxide dismutase activity], in Myocardium (PMID 19000375)
- vanillin inhibits the reaction [[Fructose co-treated with Streptozocin] results in increased negative regulation of superoxide dismutase activity], in Testis (PMID 33823243)
- Streptozocin results in increased negative regulation of systemic arterial blood pressure, in Cardiovascular System (PMID 29274332)
- Calcitriol inhibits the reaction [Streptozocin results in increased negative regulation of testosterone secretion], in Serum (PMID 29953732)
- Streptozocin results in increased negative regulation of testosterone secretion, in Serum (PMID 28904557, 29953732)
- [Berberine co-treated with Streptozocin] results in increased negative regulation of triglyceride biosynthetic process, in Blood (PMID 15066220)
- 6-methoxyflavone inhibits the reaction [Streptozocin results in decreased neuromuscular process controlling balance] (PMID 38865809)
- Gabapentin inhibits the reaction [Streptozocin results in decreased neuromuscular process controlling balance] (PMID 38865809)
- Streptozocin results in decreased neuromuscular process controlling balance (PMID 38865809)
- [Dietary Fats co-treated with Streptozocin] results in increased neuron death, in Ganglia, Spinal (PMID 35702883)
- repaglinide affects the reaction [[Dietary Fats co-treated with Streptozocin] results in increased neuron death], in Ganglia, Spinal (PMID 35702883)
- repaglinide analog affects the reaction [[Dietary Fats co-treated with Streptozocin] results in increased neuron death], in Ganglia, Spinal (PMID 35702883)
- crocin inhibits the reaction [Streptozocin results in increased nitric oxide biosynthetic process], in Kidney (PMID 29409856)
- Curcumin inhibits the reaction [Streptozocin results in increased nitric oxide biosynthetic process], in Serum (PMID 24760747)
- Glyburide inhibits the reaction [Streptozocin results in increased nitric oxide biosynthetic process], in Serum (PMID 24760747)
- nifuroxazide inhibits the reaction [Streptozocin results in increased nitric oxide biosynthetic process], in Kidney (PMID 29606028)
- Quercetin inhibits the reaction [Streptozocin results in decreased nitric oxide biosynthetic process], in Penis (PMID 21664865)
- Quercetin inhibits the reaction [Streptozocin results in increased nitric oxide biosynthetic process], in Aorta (PMID 26690102)
- Streptozocin results in decreased nitric oxide biosynthetic process, in Penis (PMID 21664865)
- Streptozocin results in increased nitric oxide biosynthetic process, in Serum (PMID 24760747)
- Streptozocin results in increased nitric oxide biosynthetic process, in Aorta (PMID 26690102)
- Streptozocin results in increased nitric oxide biosynthetic process, in Kidney (PMID 29409856, 29606028)
- baicalin inhibits the reaction [[Streptozocin affects nitric oxide metabolic process] which results in increased abundance of Nitric Oxide], in Skin (PMID 34414639)
- Diosgenin inhibits the reaction [[Streptozocin affects nitric oxide metabolic process] which results in decreased abundance of Nitrites], in Plasma (PMID 35305976)
- Diosgenin inhibits the reaction [[Streptozocin affects nitric oxide metabolic process] which results in increased abundance of Nitrites], in Aorta (PMID 35305976)
- diphenyldiselenide inhibits the reaction [[Streptozocin affects nitric oxide metabolic process] which results in increased abundance of Nitric Oxide], in Serum (PMID 33639173)
- diphenyldiselenide inhibits the reaction [[Streptozocin affects nitric oxide metabolic process] which results in increased abundance of Nitric Oxide], in Kidney (PMID 33639173)
- Dronabinol inhibits the reaction [Streptozocin affects nitric oxide metabolic process], in Serum (PMID 29181404)
- Metformin inhibits the reaction [[Streptozocin affects nitric oxide metabolic process] which results in increased abundance of Nitric Oxide], in Serum (PMID 33639173)
- Metformin inhibits the reaction [[Streptozocin affects nitric oxide metabolic process] which results in increased abundance of Nitric Oxide], in Kidney (PMID 33639173)
- Streptozocin affects nitric oxide metabolic process, in Serum (PMID 29181404, 33639173)
- Streptozocin affects nitric oxide metabolic process, in Kidney (PMID 33639173, 34039237)
- Streptozocin affects nitric oxide metabolic process, in Skin (PMID 34414639)
- Streptozocin affects nitric oxide metabolic process, in Plasma (PMID 35305976)
- Streptozocin affects nitric oxide metabolic process, in Aorta (PMID 35305976)
- Streptozocin affects nitric oxide metabolic process, in Brain (PMID 37354076)
- Streptozocin affects nitric oxide metabolic process, in Cerebellum (PMID 37354076)
- [Streptozocin affects nitric oxide metabolic process] which results in decreased abundance of Nitric Oxide, in Myocardium (PMID 19000375)
- [Streptozocin affects nitric oxide metabolic process] which results in decreased abundance of Nitrites, in Plasma (PMID 35305976)
- [Streptozocin affects nitric oxide metabolic process] which results in increased abundance of Nitric Oxide, in Serum (PMID 33639173)
- [Streptozocin affects nitric oxide metabolic process] which results in increased abundance of Nitric Oxide, in Kidney (PMID 33639173, 34039237)
- [Streptozocin affects nitric oxide metabolic process] which results in increased abundance of Nitric Oxide, in Skin (PMID 34414639)
- [Streptozocin affects nitric oxide metabolic process] which results in increased abundance of Nitric Oxide, in Brain (PMID 37354076)
- [Streptozocin affects nitric oxide metabolic process] which results in increased abundance of Nitric Oxide, in Cerebellum (PMID 37354076)
- [Streptozocin affects nitric oxide metabolic process] which results in increased abundance of Nitrites, in Aorta (PMID 35305976)
- Triterpenes inhibits the reaction [[Streptozocin affects nitric oxide metabolic process] which results in decreased abundance of Nitric Oxide], in Myocardium (PMID 19000375)
- 5,3'-dihydroxy-3,6,7,4',5'-pentamethoxyflavone inhibits the reaction [Streptozocin results in increased non-phosphorylated glucose metabolic process], in Retina (PMID 25986969)
- 5,3'-dihydroxy-3,6,7,4',5'-pentamethoxyflavone inhibits the reaction [[Streptozocin results in increased non-phosphorylated glucose metabolic process] which results in increased abundance of Sorbitol], in Retina (PMID 25986969)
- Streptozocin results in increased non-phosphorylated glucose metabolic process, in Retina (PMID 25986969)
- [Streptozocin results in increased non-phosphorylated glucose metabolic process] which results in increased abundance of Sorbitol, in Retina (PMID 25986969)
- Canagliflozin inhibits the reaction [[Streptozocin co-treated with Dietary Fats] results in increased norepinephrine biosynthetic process], in Brain (PMID 27566243)
- Metformin inhibits the reaction [[Streptozocin co-treated with Dietary Fats] results in increased norepinephrine biosynthetic process], in Brain (PMID 27566243)
- [Streptozocin co-treated with Dietary Fats] results in increased norepinephrine biosynthetic process, in Brain (PMID 27566243)
- Metformin inhibits the reaction [[[Streptozocin co-treated with Dietary Fats] affects norepinephrine metabolic process] which results in increased abundance of Norepinephrine], in Plasma (PMID 35085591)
- Streptozocin affects norepinephrine metabolic process, in Brain (PMID 25669659)
- [Streptozocin affects norepinephrine metabolic process] which results in increased abundance of Norepinephrine, in Brain (PMID 25669659)
- [Streptozocin co-treated with Dietary Fats] affects norepinephrine metabolic process, in Plasma (PMID 35085591)
- [[Streptozocin co-treated with Dietary Fats] affects norepinephrine metabolic process] which results in increased abundance of Norepinephrine, in Plasma (PMID 35085591)
- corilagin inhibits the reaction [Streptozocin results in increased N-terminal protein amino acid N-linked glycosylation], in Serum (PMID 30582900)
- Glyburide inhibits the reaction [Streptozocin results in increased N-terminal protein amino acid N-linked glycosylation], in Serum (PMID 30582900)
- Streptozocin results in increased N-terminal protein amino acid N-linked glycosylation, in Serum (PMID 30582900)
- Streptozocin results in increased palmitic acid biosynthetic process, in Intestines (PMID 31009641)
- Zinc inhibits the reaction [Streptozocin results in increased palmitic acid biosynthetic process], in Intestines (PMID 31009641)
- mangiferin inhibits the reaction [Streptozocin affects pancreas morphogenesis], in Pancreas, Islets of Langerhans (PMID 29223569)
- naringenin inhibits the reaction [Streptozocin affects pancreas morphogenesis], in Pancreas, Islets of Langerhans (PMID 29223569)
- Streptozocin affects pancreas morphogenesis, in Pancreas, Islets of Langerhans (PMID 29223569)
- N-(oxo-5,6-dihydrophenanthridin-2-yl)-N,N-dimethylacetamide hydrochloride promotes the reaction [Streptozocin results in increased phosphocreatine biosynthetic process], in Sciatic Nerve (PMID 15298348)
- Streptozocin results in increased phosphocreatine biosynthetic process, in Sciatic Nerve (PMID 15298348)
- 4-hydroxyphenylethanol inhibits the reaction [Streptozocin results in increased phosphoenolpyruvate carboxykinase activity], in Liver (PMID 25641191)
- 4-hydroxyphenylethanol inhibits the reaction [Streptozocin results in increased phosphoenolpyruvate carboxykinase activity], in Kidney (PMID 25641191)
- Glyburide inhibits the reaction [Streptozocin results in increased phosphoenolpyruvate carboxykinase activity], in Liver (PMID 25641191)
- Glyburide inhibits the reaction [Streptozocin results in increased phosphoenolpyruvate carboxykinase activity], in Kidney (PMID 25641191)
- Streptozocin results in increased phosphoenolpyruvate carboxykinase activity, in Liver (PMID 25641191)
- Streptozocin results in increased phosphoenolpyruvate carboxykinase activity, in Kidney (PMID 25641191)
- myricetin inhibits the reaction [[Streptozocin co-treated with Cadmium] results in increased phospholipid biosynthetic process], in Urine (PMID 25240712)
- myricetin inhibits the reaction [[Streptozocin co-treated with Cadmium] results in increased phospholipid biosynthetic process], in Kidney (PMID 25240712)
- myricetin inhibits the reaction [[Streptozocin co-treated with Cadmium] results in increased phospholipid biosynthetic process], in Plasma (PMID 25240712)
- myricetin inhibits the reaction [[Streptozocin co-treated with Cadmium] results in increased phospholipid biosynthetic process], in Liver (PMID 25240712)
- [Streptozocin co-treated with Cadmium] results in increased phospholipid biosynthetic process, in Kidney (PMID 25240712)
- [Streptozocin co-treated with Cadmium] results in increased phospholipid biosynthetic process, in Plasma (PMID 25240712)
- [Streptozocin co-treated with Cadmium] results in increased phospholipid biosynthetic process, in Liver (PMID 25240712)
- Streptozocin results in increased phospholipid biosynthetic process, in Plasma (PMID 30817903)
- Streptozocin results in increased phospholipid biosynthetic process, in Intestine, Small (PMID 31009641)
- Zinc inhibits the reaction [Streptozocin results in increased phospholipid biosynthetic process], in Intestine, Small (PMID 31009641)
- Diosgenin inhibits the reaction [[Streptozocin affects phospholipid metabolic process] which results in increased abundance of Phospholipids], in Plasma (PMID 35305976)
- Diosgenin inhibits the reaction [[Streptozocin affects phospholipid metabolic process] which results in increased abundance of Phospholipids], in Aorta (PMID 35305976)
- Streptozocin affects phospholipid metabolic process, in Plasma (PMID 35305976)
- Streptozocin affects phospholipid metabolic process, in Aorta (PMID 35305976)
- [Streptozocin affects phospholipid metabolic process] which results in increased abundance of Phospholipids, in Plasma (PMID 35305976)
- [Streptozocin affects phospholipid metabolic process] which results in increased abundance of Phospholipids, in Aorta (PMID 35305976)
- Chlorpyrifos affects the reaction [Streptozocin results in increased plasma lipoprotein particle assembly], in Plasma (PMID 31400774)
- [Propolis co-treated with Chlorpyrifos] inhibits the reaction [Streptozocin results in increased plasma lipoprotein particle assembly], in Plasma (PMID 31400774)
- [Propolis co-treated with Streptozocin co-treated with Chlorpyrifos] results in increased plasma lipoprotein particle assembly, in Plasma (PMID 31400774)
- Propolis inhibits the reaction [[Streptozocin co-treated with Chlorpyrifos] results in increased plasma lipoprotein particle assembly], in Plasma (PMID 31400774)
- Propolis inhibits the reaction [Streptozocin results in increased plasma lipoprotein particle assembly], in Plasma (PMID 31400774)
- Streptozocin affects the reaction [Chlorpyrifos results in increased plasma lipoprotein particle assembly], in Plasma (PMID 31400774)
- [Streptozocin co-treated with Chlorpyrifos] results in increased plasma lipoprotein particle assembly, in Plasma (PMID 31400774)
- Streptozocin results in increased plasma lipoprotein particle assembly, in Plasma (PMID 31400774)
- Losartan inhibits the reaction [Streptozocin results in increased polyol biosynthetic process], in Blood (PMID 30958922)
- 3,3',4,5'-tetrahydroxystilbene inhibits the reaction [Streptozocin results in increased positive regulation of apoptotic DNA fragmentation], in Heart (PMID 31323227)
- Enalapril inhibits the reaction [Streptozocin results in increased positive regulation of apoptotic DNA fragmentation], in Heart (PMID 21416479)
- Enalapril inhibits the reaction [Streptozocin results in increased positive regulation of apoptotic DNA fragmentation], in Liver (PMID 21416479)
- Enalapril inhibits the reaction [Streptozocin results in increased positive regulation of apoptotic DNA fragmentation], in Kidney (PMID 21416479)
- Streptozocin results in increased positive regulation of apoptotic DNA fragmentation, in Heart (PMID 21416479, 31323227)
- Streptozocin results in increased positive regulation of apoptotic DNA fragmentation, in Liver (PMID 21416479)
- Streptozocin results in increased positive regulation of apoptotic DNA fragmentation, in Kidney (PMID 21416479)
- Ibuprofen inhibits the reaction [Streptozocin results in increased positive regulation of apoptotic process], in Neocortex (PMID 24333387)
- Ibuprofen inhibits the reaction [Streptozocin results in increased positive regulation of apoptotic process], in Hippocampus (PMID 24333387)
- Memantine inhibits the reaction [Streptozocin results in increased positive regulation of apoptotic process], in Neocortex (PMID 24333387)
- Memantine inhibits the reaction [Streptozocin results in increased positive regulation of apoptotic process], in Hippocampus (PMID 24333387)
- Organoselenium Compounds inhibits the reaction [Streptozocin results in increased positive regulation of apoptotic process], in Kidney (PMID 25301743)
- Phosphocreatine inhibits the reaction [Streptozocin results in increased positive regulation of apoptotic process], in Islets of Langerhans (PMID 34455488)
- [Resveratrol results in increased expression of SIRT1 protein] inhibits the reaction [Streptozocin affects positive regulation of apoptotic process], in Penis (PMID 23792339)
- Streptozocin affects positive regulation of apoptotic process, in Penis (PMID 23792339)
- Streptozocin promotes the reaction [[Oxygen deficiency co-treated with Blood Glucose deficiency] results in increased positive regulation of apoptotic process], in Myocytes, Cardiac (PMID 30611788)
- Streptozocin results in increased positive regulation of apoptotic process, in Kidney (PMID 25301743)
- Streptozocin results in increased positive regulation of apoptotic process, in Neocortex (PMID 24333387)
- Streptozocin results in increased positive regulation of apoptotic process, in Hippocampus (PMID 24333387)
- Streptozocin results in increased positive regulation of apoptotic process, in Islets of Langerhans (PMID 34455488)
- Streptozocin results in increased positive regulation of apoptotic process, in Brain (PMID 35442559)
- Streptozocin results in increased positive regulation of apoptotic process, in Liver (PMID 27609014)
- STUB1 inhibits the reaction [Streptozocin results in increased positive regulation of apoptotic process], in Brain (PMID 35442559)
- Zinc inhibits the reaction [Streptozocin results in increased positive regulation of apoptotic process], in Liver (PMID 27609014)
- 2-hydroxy-4-methoxy benzoic acid inhibits the reaction [Streptozocin results in decreased positive regulation of ATPase-coupled calcium transmembrane transporter activity], in Erythrocytes, Membranes (PMID 23716880)
- Glyburide inhibits the reaction [Streptozocin results in decreased positive regulation of ATPase-coupled calcium transmembrane transporter activity], in Erythrocytes, Membranes (PMID 23716880)
- Streptozocin results in decreased positive regulation of ATPase-coupled calcium transmembrane transporter activity, in Erythrocytes, Membranes (PMID 23716880)
- [Fructose co-treated with Streptozocin] results in increased positive regulation of ATP-dependent activity, in Testis (PMID 33823243)
- Metformin inhibits the reaction [[Fructose co-treated with Streptozocin] results in increased positive regulation of ATP-dependent activity], in Testis (PMID 33823243)
- vanillin inhibits the reaction [[Fructose co-treated with Streptozocin] results in increased positive regulation of ATP-dependent activity], in Testis (PMID 33823243)
- [Dietary Fats co-treated with Streptozocin co-treated with Carbamazepine] results in increased positive regulation of autophagosome assembly, in Liver (PMID 35786680)
- Anthocyanins inhibits the reaction [Streptozocin results in increased positive regulation of cardiac muscle cell apoptotic process], in Myocytes, Cardiac (PMID 28856781)
- Streptozocin results in increased positive regulation of cardiac muscle cell apoptotic process, in Myocytes, Cardiac (PMID 28856781)
- bisphenol A diglycidyl ether inhibits the reaction [Calcitriol inhibits the reaction [Streptozocin results in increased positive regulation of cell death]], in Seminiferous Epithelium (PMID 29953732)
- Calcitriol inhibits the reaction [Streptozocin results in increased positive regulation of cell death], in Seminiferous Epithelium (PMID 29953732)
- Streptozocin results in increased positive regulation of cell death, in Seminiferous Epithelium (PMID 29953732)
- dapagliflozin inhibits the reaction [[Streptozocin co-treated with Fructose] results in increased positive regulation of collagen biosynthetic process], in Kidney (PMID 30551545)
- dapagliflozin promotes the reaction [Metformin inhibits the reaction [[Streptozocin co-treated with Fructose] results in increased positive regulation of collagen biosynthetic process]], in Kidney (PMID 30551545)
- Enalapril inhibits the reaction [Streptozocin results in increased positive regulation of collagen biosynthetic process], in Heart (PMID 21416479)
- Enalapril inhibits the reaction [Streptozocin results in increased positive regulation of collagen biosynthetic process], in Liver (PMID 21416479)
- Enalapril inhibits the reaction [Streptozocin results in increased positive regulation of collagen biosynthetic process], in Kidney (PMID 21416479)
- esculetin inhibits the reaction [[Streptozocin co-treated with Dietary Fats] results in increased positive regulation of collagen biosynthetic process], in Aorta, Thoracic (PMID 28946194)
- Metformin inhibits the reaction [[Streptozocin co-treated with Fructose] results in increased positive regulation of collagen biosynthetic process], in Kidney (PMID 30551545)
- [Streptozocin co-treated with Dietary Fats] results in increased positive regulation of collagen biosynthetic process, in Aorta, Thoracic (PMID 28946194)
- [Streptozocin co-treated with Fructose] results in increased positive regulation of collagen biosynthetic process, in Kidney (PMID 30551545)
- Streptozocin promotes the reaction [[Oxygen deficiency co-treated with Blood Glucose deficiency] results in increased positive regulation of collagen biosynthetic process], in Myocytes, Cardiac (PMID 30611788)
- Streptozocin results in increased positive regulation of collagen biosynthetic process, in Kidney (PMID 21416479)
- Streptozocin results in increased positive regulation of collagen biosynthetic process, in Heart (PMID 21416479)
- Streptozocin results in increased positive regulation of collagen biosynthetic process, in Liver (PMID 21416479)
- AGT protein modified form inhibits the reaction [Streptozocin results in increased positive regulation of cyclic-nucleotide phosphodiesterase activity], in Penis, Blood Vessels (PMID 28299329)
- Streptozocin results in increased positive regulation of cyclic-nucleotide phosphodiesterase activity, in Penis, Blood Vessels (PMID 28299329)
- moutan cortex inhibits the reaction [Streptozocin results in increased positive regulation of cytokine production involved in inflammatory response], in Serum (PMID 27664441)
- Streptozocin results in increased positive regulation of cytokine production involved in inflammatory response, in Serum (PMID 27664441)
- Chlorpyrifos promotes the reaction [[Propolis co-treated with Streptozocin] results in increased positive regulation of cytolysis], in Heart (PMID 31400774)
- Chlorpyrifos promotes the reaction [Streptozocin results in increased positive regulation of cytolysis], in Heart (PMID 31400774)
- [Propolis co-treated with Chlorpyrifos] inhibits the reaction [Streptozocin results in increased positive regulation of cytolysis], in Heart (PMID 31400774)
- [Propolis co-treated with Streptozocin co-treated with Chlorpyrifos] results in increased positive regulation of cytolysis, in Heart (PMID 31400774)
- Propolis inhibits the reaction [[Streptozocin co-treated with Chlorpyrifos] results in increased positive regulation of cytolysis], in Heart (PMID 31400774)
- Propolis inhibits the reaction [Streptozocin results in increased positive regulation of cytolysis], in Heart (PMID 31400774)
- [Streptozocin co-treated with Chlorpyrifos] results in increased positive regulation of cytolysis, in Heart (PMID 31400774)
- [Streptozocin co-treated with Propolis] results in increased positive regulation of cytolysis, in Heart (PMID 31400774)
- Streptozocin results in increased positive regulation of cytolysis, in Heart (PMID 31400774)
- [Streptozocin results in increased susceptibility to Chlorpyrifos] which results in increased positive regulation of cytolysis, in Heart (PMID 31400774)
- geraniol inhibits the reaction [Streptozocin results in increased positive regulation of cytosolic calcium ion concentration], in Sciatic Nerve, Cytosol (PMID 24752916)
- geraniol inhibits the reaction [Streptozocin results in increased positive regulation of cytosolic calcium ion concentration], in Neocortex (PMID 24752916)
- geraniol inhibits the reaction [Streptozocin results in increased positive regulation of cytosolic calcium ion concentration], in Cerebellum (PMID 24752916)
- geraniol inhibits the reaction [Streptozocin results in increased positive regulation of cytosolic calcium ion concentration], in Corpus Striatum (PMID 24752916)
- Ibuprofen inhibits the reaction [Streptozocin results in increased positive regulation of cytosolic calcium ion concentration], in Neocortex, Synaptosomes (PMID 24333387)
- Ibuprofen inhibits the reaction [Streptozocin results in increased positive regulation of cytosolic calcium ion concentration], in Hippocampus, Synaptosomes (PMID 24333387)
- Memantine inhibits the reaction [Streptozocin results in increased positive regulation of cytosolic calcium ion concentration], in Neocortex, Synaptosomes (PMID 24333387)
- Memantine inhibits the reaction [Streptozocin results in increased positive regulation of cytosolic calcium ion concentration], in Hippocampus, Synaptosomes (PMID 24333387)
- Streptozocin results in increased positive regulation of cytosolic calcium ion concentration, in Neocortex, Synaptosomes (PMID 24333387)
- Streptozocin results in increased positive regulation of cytosolic calcium ion concentration, in Hippocampus, Synaptosomes (PMID 24333387)
- Streptozocin results in increased positive regulation of cytosolic calcium ion concentration, in Sciatic Nerve, Cytosol (PMID 24752916)
- Streptozocin results in increased positive regulation of cytosolic calcium ion concentration, in Neocortex (PMID 24752916)
- Streptozocin results in increased positive regulation of cytosolic calcium ion concentration, in Cerebellum (PMID 24752916)
- Streptozocin results in increased positive regulation of cytosolic calcium ion concentration, in Corpus Striatum (PMID 24752916)
- Enalapril inhibits the reaction [Streptozocin results in increased positive regulation of DNA catabolic process], in Heart (PMID 21416479)
- Enalapril inhibits the reaction [Streptozocin results in increased positive regulation of DNA catabolic process], in Liver (PMID 21416479)
- Enalapril inhibits the reaction [Streptozocin results in increased positive regulation of DNA catabolic process], in Kidney (PMID 21416479)
- Enalapril inhibits the reaction [[Streptozocin results in increased positive regulation of DNA catabolic process] which results in increased oxidation of Purines], in Heart (PMID 21416479)
- Enalapril inhibits the reaction [[Streptozocin results in increased positive regulation of DNA catabolic process] which results in increased oxidation of Purines], in Liver (PMID 21416479)
- Enalapril inhibits the reaction [[Streptozocin results in increased positive regulation of DNA catabolic process] which results in increased oxidation of Purines], in Kidney (PMID 21416479)
- Enalapril inhibits the reaction [[Streptozocin results in increased positive regulation of DNA catabolic process] which results in increased oxidation of Pyrimidines], in Heart (PMID 21416479)
- Enalapril inhibits the reaction [[Streptozocin results in increased positive regulation of DNA catabolic process] which results in increased oxidation of Pyrimidines], in Liver (PMID 21416479)
